MNXR133435: argininosuccinate lyase

Reaction: Unknown (MNXM1104963) = fluorofumarate (MNXM53630) + L-arginine (MNXM739527)
Not balanced or not checked.
EC numbers: 4.3.2.1 (argininosuccinate lyase)

The same reaction in each source database:
- SABIO-RK 7726: L-Arginine + Monofluorofumarate = Unknown
